Organism: Saccharomyces cerevisiae S288C
Source: Gene Ontology annotations (SGD)

Activated targets (1):
- HSP12 (S000001880), lipid-binding protein HSP12: target of positive regulation of transcription by RNA polymerase II, mutant phenotype, PMID 18048413

Regulon: BUR6 regulon
Regulator gene: S000000961, negative cofactor 2 transcription regulator complex subunit BUR6
